# OSBPL6, oxysterol binding protein-like 6 (Homo sapiens)

Lipid-related gene in the LIPID MAPS Proteome Database (LMP006738). Gene ID 114880. UniProt Q9BZF3.

Synonyms: ORP6
Alternate names: oxysterol-binding protein-related protein 6; ORP-6; OSBP-related protein 6
Map Location: 2q32.1
Summary: This gene encodes a member of the oxysterol-binding protein (OSBP) family, a group of intracellular lipid receptors. Most members contain an N-terminal pleckstrin homology domain and a highly conserved C-terminal OSBP-like sterol-binding domain. Transcript variants encoding different isoforms have been identified. [provided by RefSeq, Jul 2008]
Similarity: Belongs to the OSBP family.
Similarity: Contains 1 PH domain. {ECO
Tissue Specificity: Widely expressed.
GO function: lipid binding (IEA)
GO process: lipid transport (IEA)
GO component: cytosol (IDA); nuclear membrane (IDA); perinuclear endoplasmic reticulum (IDA); plasma membrane (IDA)
Domains: Oxysterol-binding protein; Oxysterol-binding protein, conserved site; Pleckstrin homology domain; Pleckstrin homology-like domain